Organism: Rattus norvegicus
Source: CORUM 5.0

Subunits:
- Erp29
- Padi2
- Tg

Complex: Thyroglobulin folding complex (Tg, Pdi, Erp29)